Extracellular vesicles released by UV‐irradiated keratinocytes (UVKEV) targeting colitis therapy through systemic immunosuppression
Harnessing the Immunomodulation of UV‐Exposed Keratinocyte Extracellular Vesicles for Inflammatory Disorder Treatment. Lu Liu, et al. Adv Sci (Weinh). 2025 Sep;12(36). PMC12462966, S1

Schematic illustration of extracellular vesicles released by UV‐irradiated keratinocytes (UVKEV) targeting colitis therapy through systemic immunosuppression. A) Preparation process of UVKEV. B) Effects of UVKEV on keratinocytes and mast cells after subcutaneous injection. In specific, UVKEV interact with keratinocytes through PAF‐PAFR pathway to generate PGE2 and IL‐10, which will further facilitate the migration of mast cells to draining lymph nodes and generate IL‐10. C) Therapeutic effects of UVKEV in inflammatory bowel disease (IBD) mice by inducing the systemic immunosuppression. PAF: platelet‐activating factor, PGE2: prostaglandin E2

Text mining of the figure suggests these Homo sapiens genes: PCLAF, PTAFR, SPACA9, SPG21, IL10, TNF, CD80, IL1A, IL1B, CD86, IL6
